A drug

Properties
* Formula: C6462H9948N1736O2020S54
* Exact mass: 145915.3993
* Mol weight: 146006.17
* Type: Monoclonal antibody

Efficacy
* Antineoplastic, Insulin-like growth factor 1 receptor antibody

Targets
* IGF1R (CD221)

This drug is Figitumumab (USAN).
KEGG drug D09345

Classification
* Target-based classification of drugs > Protein kinases > Receptor tyrosine kinases (RTK) > INSR family > IGF1R (CD221)

Cross-references
* CAS: 943453-46-1
* PubChem: 96026025
